Relations of Homo sapiens AKTIP in Comparative Toxicogenomics Database, through Pathway Commons
Pathway Commons computed the links between genes from records about chemicals. Many just mean that two genes share a chemical or a treatment in the cited papers.

AKTIP has its expression controlled by PSME4 [PMID 32368861].
AKTIP is affected by (-)-epigallocatechin 3-gallate [PMID 22079256]; 4,4'-sulfonyldiphenol [PMID 31601247]; CGP 52608 [PMID 28238834]; FR900359 [PMID 37730182]; Lactic Acid [PMID 30851411]; N(alpha)-methyl-L-tryptophan [PMID 31054353]; aflatoxin B1 [PMID 22100608, 27153756]; all-trans-retinoic acid [PMID 33167477]; aristolochic acid A [PMID 33212167]; benzo[a]pyrene [PMID 27901495]; caffeine [PMID 35688186]; chromium(6+) [PMID 30690063]; copper(II) sulfate [PMID 19549813]; cyclosporin A [PMID 27989131]; diazinon [PMID 22964155]; dicrotophos [PMID 28302478]; fulvestrant [PMID 31601247]; lead(0) [PMID 19921347]; leflunomide [PMID 28988120]; methylmercury chloride [PMID 20061341, 28001369]; nickel atom [PMID 23195993]; oligomycin [PMID 32368861]; potassium chromate [PMID 22079256, 22714537]; rotenone [PMID 32368861]; sodium arsenite [PMID 34032870].
AKTIP is affected by succimer [PMID 26378955]; sunitinib [PMID 31533062]; temozolomide [PMID 31758290]; valproic acid [PMID 21318169, 29154799].
AKTIP is in a complex with RORA.